3-thiazol-2'-yl-indole (cpd28220) in ModelSEED biochemistry

formula C11H8N2S, charge 0, mass 200.0; SMILES c1ccc2c(-c3nccs3)c[nH]c2c1; InChIKey IYODIJVWGPRBGQ-UHFFFAOYSA-N

Synonyms: 3-(1,3-thiazol-2-yl)-1H-indole; 3-(thiazol-2-yl)indole; camalexin

MetaCyc THIAZOL-YL-INDOLE; ChEBI 22990

Formed in:
- 2-(indole-3-yl)-4,5-dihydro-1,3-thiazole-4-carboxylic acid => CO2 + H+ + 3-thiazol-2'-yl-indole (rxn24742)
- H+ + indole carboxyl thiazole => CO2 + 3-thiazol-2'-yl-indole (rxn26514)
- 2 O2 + 2 Reduced flavin + 2-amino-3-{[cyano(1H-indol-3-yl)methyl]sulfanyl}propanoic acid <=> 4 H2O + CO2 + 2 H+ + HCN + 2 Flavin + 3-thiazol-2'-yl-indole (rxn44738, EC 1.14.19.52)
- O2 + Reduced flavin + 2-(indole-3-yl)-4,5-dihydro-1,3-thiazole-4-carboxylic acid <=> 2 H2O + CO2 + Flavin + 3-thiazol-2'-yl-indole (rxn46295)
- O2 + (R)-dihydrocamalexate + reduced [NADPH--hemoprotein reductase] <=> 2 H2O + CO2 + 3-thiazol-2'-yl-indole + oxidized [NADPH--hemoprotein reductase] (rxn50319)
- 2 O2 + 2-amino-3-{[cyano(1H-indol-3-yl)methyl]sulfanyl}propanoic acid + 2 reduced [NADPH--hemoprotein reductase] <=> 4 H2O + CO2 + 2 H+ + HCN + 3-thiazol-2'-yl-indole + 2 oxidized [NADPH--hemoprotein reductase] (rxn53358)